Flutamide
Danio rerio, Comparative Toxicogenomics Database, MeSH D005485

Flutamide results in decreased expression of mRNA:
- abcf1, acad9, acta1b, acta2, actr6, agtrap, akr1b1.1, anxa13, ap3d1, apoeb, aqp4, arpc1b, asl, asrgl1, atp1a3b, atp2b1a, atp6v1c1b, atrx, azin1b, bmp7b, bms1, bnip3lb, brd9, brf1b, btr30, bzw2, calm1a, calm2b, calr, cars1, casp8, cbr1l, zng1a, ccdc120b, ccng1, ccnh, cct3, cdc42bpb, cdk5rap3, cdk8, chaf1a, chd4a, ckap4, clns1a, cnn2, cnot9, col1a2, coq5, crym, cst3, ctbp2a, cth, cyp17a1, cyp19a1a, cyp8b1.3, ddx42, degs1, dicer1, dimt1l, eeig1b, efna1a, efna3b, eif4a1a, ell, elovl1a, elovl5, emc1, emc9, epas1a, esf1, fabp7a, fabp7b, fam50a, fbxw7, fdx1, ggnbp2, GK, glulb, gnpda1, gpkow, gsx1, gtf2f1, H3F3A, hapln3, hars, hells, hipk3b, hmgn3, hnrnpl, hs6st1b, hsd11b2, hsd17b3, hsp90aa1.2, hsp90ab1, hspa8, hspd1, iars2, idh1, idh3g, igf2bp1, igfbp2a, ilf2, impa1, insig1, kcnj1a.1, kin, klf15, kpna3, lmnl3, lpcat2, lrata, lrrfip1a, map2k2a, map2k6, map4k2, mbtps2, mcfd2, mgp, mibp, mmp2, mta2, mtnr1bb, mxa, mxe, naf1, nucleolin, nqo1, nr5a1b, nsmce4a, nufip2, nup107, olfml3b, osbpl9, pafah1b1a, paics, papss2a, parp3, pde12, pdgfra, pdia2, pdia4, pgm2, phactr2, phactr4b, phyh, pik3r1, pleca, plk2b, poglut2, polr1a (PMID 21126777)
- pora, ppib, ppp1r1c, ppp2r1bb, prdx3, psmb2, psmb4, psmd4b, ptges3b, ptpn11a, ptpra, pwp2h, rab11fip1b, rad51, rangap1b, rasgef1ba, rassf8b, rbbp4, rcn3, rdh12, rer1, rergla, rnd1b, rnf14, rnf20, rpl3, rrbp1a, rrp12, rsrc2, rtn4a, rtn4r, s100b, sar1ab, scarb2a, setdb1b, sh3bgr, sh3gl2a, skia, slbp, slc12a2, slc25a25a, slc25a42, slc3a2b, slc4a4a, slc6a9, smox, srp72, stat4, stau2, stc2a, stk10, strbp, stx3b, styx, sult2st1, taf3, tbc1d22a, tbcb, tbl1xr1a, tchp, tent5bb, thoc3, thoc6, tia1l, timm17a, TIMM23, tktb, TLN2, tmed9, tmeff1b, tmem30b, tmpoa, tnip1, tp53, tpd52l1, tpm1, tpm4a, trim36, tsfm, tuba1a, twf1b, uba2, ube2j1, ugt1b1, upb1, vars1, vasna, vegfc, vwde, WAPL, wdr55, xbp1, ythdf1, ywhaqa, zc3hc1, zdhhc3a (PMID 21126777)
- ar, gnrh2 (PMID 24992288)

Flutamide results in increased expression of mRNA:
- agbl5, agtrap, ahr2, antkmt, ap3m2, arl6ip1, b9d1, banf1, brix1, bzw1a, cacna1c, capn3a, castor2, cavin2a, ccl27a, cdc123, cdca7a, cdkn1bb, crkl, cry3a, ctbp2a, ctsa, cyth1a, dap, dclre1b, dnal1, dnttip2, dok1b, dpf2l, entpd2a.1, ewsr1b, faf1, fbxl3b, fech, fgfr1a, fkbp9, flot2b, foxp1b, frs2b, gapdhs, gnai2a, gpr19, h3f3b.1, herpud2, elavl1b, id3, ier5l, igfbp5b, immt, imp3, junba, katnb1, kctd6b, klf6a, ldb1a, ldb1b, lsm12a, lxn, mbd1b, mef2ca, meis3, mfsd2ab, naa35, ndufa13, ndufb9, nfe2l3, nubpl, nup98, opn1mw4, oxct1a, pabpc1b, pak4, park7, pax2a, pbx2, pdlim7, phtf2, pleca, poc1a, pomp, ppp2cb, ppp2r2d, ppp3r1b, prpf38a, psen2, rab1bb, rab28, rasgef1bb, rbfox1l, rcan3, rcor2, rdh14a, rnf25, rpl35a, rpl6, rpl8, rps2, rufy3, s100a10a, sccpdhb, sdhc, slc2a3a, slc31a1, slc35b1, smurf1, sox3, spint1a, spon2b, sulf2b, vamp7, sypl2b, tbc1d13, thbs3a, thumpd1, tk1, tmem11, tmem18, tmpoa, tpd52l2b, uba52, ube2e3, wdr45b, wdr48b, wipi2, ypel3, yy1b, zmat5 (PMID 21126777)
- cyp19a1b, esr2a, msmo1, vtg1 (PMID 24992288)

Interactions in context:
- Flutamide inhibits the reaction [[6-fluorotestosterone co-treated with Norgestrel] binds to and results in increased activity of AR protein] (PMID 33049310)
- Flutamide inhibits the reaction [bisphenol A results in increased expression of CYP19A1B mRNA] (PMID 25583509)
- Flutamide inhibits the reaction [Dihydrotestosterone results in increased expression of CYP19A1B mRNA] (PMID 25583509)
- Flutamide binds to and results in increased activity of ESR2A protein (PMID 33049310)
- Flutamide binds to and results in increased activity of ESR2B protein (PMID 33049310)
- Flutamide binds to and results in increased activity of THRAA protein (PMID 33049310)
- Flutamide binds to and results in increased activity of THRB protein (PMID 33049310)

Effects on cell and tissue processes:
- Flutamide affects blood circulation, in Embryonic Structures, Blood (PMID 24992288)
- Flutamide affects blood coagulation, in Embryonic Structures, Blood (PMID 24992288)
- Flutamide inhibits the reaction [bisphenol A affects cartilage development], in Embryo, Nonmammalian, Pharynx, Facial Muscles (PMID 33548570)
- Flutamide results in decreased embryo development, in Embryonic Structures (PMID 24992288)
- Flutamide affects locomotory behavior (PMID 29078070)
- Flutamide inhibits the reaction [bisphenol A results in increased neurogenesis], in Embryonic Structures, Hypothalamus (PMID 25583509)
- Flutamide inhibits the reaction [Dihydrotestosterone results in increased neurogenesis], in Embryonic Structures, Hypothalamus (PMID 25583509)
